Amino sugar and nucleotide sugar metabolism III

Organism: Pseudomonas aeruginosa PAO1
Source: PAMDB

Proteins:
conserved hypothetical protein (PA0666); Beta-hexosaminidase (nagZ, PA3005); Bifunctional polymyxin resistance protein ArnA (arnA, PA3554); Glucose-6-phosphate isomerase (pgi, PA4732); UDP-4-amino-4-deoxy-L-arabinose--oxoglutarate aminotransferase (arnB, PA3552); Undecaprenyl-phosphate 4-deoxy-4-formamido-L-arabinose transferase (arnC, PA3553)

Metabolites:
D-Lactic acid; Adenosine diphosphate; NADH; Carbon dioxide; Oxoglutaric acid; N-Acetyl-D-glucosamine; Water; Pyrophosphate; Alpha-D-Glucose; Beta-D-Glucose 6-phosphate; Uridine triphosphate; Chitobiose; Uridine diphosphate glucose; Ammonium; ADP-glucose; Acetic acid; Hydrogen Ion; 2-Hydroxybenzyl alcohol; Adenosine triphosphate; Galactose 1-phosphate; NAD; Uridine diphosphate glucuronic acid; 10-Formyltetrahydrofolate; N-Acetyl-D-Glucosamine 6-Phosphate; L-Glutamic acid; Glucosamine 6-phosphate